H16_A2655 regulon
Ralstonia pickettii 12J, RegPrecise 3

Biological process: Metabolite transport
Regulator family: GntR/MocR
Regulator locus tag: Rpic_0850
Regulog: H16_A2655 - Ralstonia
Regulator type: Transcription factor
Size: 5 genes in 1 operons
Method: comparative genomics reconstruction; positions are relative to the first gene's start codon

Regulated operons:
- h16_A2657-PF00892-h16_A1735-aspB-h16_A2663. Site: AAACTGTACAG-(13)-AAAGTGTACAG-(0)-GTACTGTACAG at -105 (score 15). Genes: h16_A2657 (Rpic_0849): Threonyl/alanyl tRNA synthetase, SAD; PF00892 (Rpic_0848): Permease of the drug/metabolite transporter (DMT) superfamily; h16_A1735 (Rpic_0847): putative endoribonuclease; L-PSP family; aspB (Rpic_0846): Aspartate aminotransferase (AspB-4) (EC 2.6.1.1); h16_A2663 (Rpic_0845): Glutathione S-transferase.
